# catecholate siderophore receptor
KEGG ortholog K16090
Symbol: fiu

Functional classification
KEGG Orthology (KO) > Brite Hierarchies > Protein families: signaling and cellular processes > Transporters
Transporters > Other transporters > Pores ion channels

Genes in model organisms
Escherichia coli K-12 MG1655: fiu
Pseudomonas aeruginosa PAO1: PA1322, PA4514

Cross-references
COG: COG4774
GO: 0015343
TC: 1.B.14.1.11

References
Noinaj N et al. TonB-dependent transporters: regulation, structure, and function. Annu Rev Microbiol 64:43-60 (2010) doi:10.1146/annurev.micro.112408.134247
Krewulak KD and Vogel HJ. Structural biology of bacterial iron uptake. Biochim Biophys Acta 1778:1781-804 (2008) doi:10.1016/j.bbamem.2007.07.026
Destoumieux-Garzon D et al. Parasitism of iron-siderophore receptors of Escherichia coli by the siderophore-peptide microcin E492m and its unmodified counterpart. Biometals 19:181-91 (2006) doi:10.1007/s10534-005-4452-9
